A KEGG ortholog group

Functional classification:
- KEGG Orthology (KO) > Brite Hierarchies > Protein families: genetic information processing > Ubiquitin system
- Ubiquitin system > Ubiquitin ligases (E3) > Multi subunit Ring-finger type E3 > Cul3 complex > Adoptor and target recognizing subunit (BTB)

This ortholog is BTB/POZ domain-containing protein KCTD8/12/16.
KEGG ortholog K21918
Symbol: KCTD8_12_16

Genes in model organisms:
- Homo sapiens (human): KCTD12, KCTD8, KCTD16
- Mus musculus (house mouse): Kctd12b, Kctd12, Kctd8, Kctd16
- Drosophila melanogaster (fruit fly): Ktl
- Caenorhabditis elegans (nematode): VM106R.1
- Rattus norvegicus (rat): Kctd16, Kctd8, Kctd12, Kctd12b
- Danio rerio (zebrafish): kctd12.1, kctd12b, kctd12.2, kctd16a, kctd8, kctd16b

References:
- Faryna M et al. Genome-wide methylation screen in low-grade breast cancer identifies novel epigenetically altered genes as potential biomarkers for tumor diagnosis. FASEB J 26:4937-50 (2012) doi:10.1096/fj.12-209502
- Resendes BL et al. Isolation from cochlea of a novel human intronless gene with predominant fetal expression. J Assoc Res Otolaryngol 5:185-202 (2004) doi:10.1007/s10162-003-4042-x
